apulose kinase
KEGG ortholog K25231
Symbol: aplK
EC: 2.7.1.233

[Functional classification]
* KEGG Orthology (KO) > Not Included in Pathway or Brite > Unclassified: metabolism > Enzymes with EC numbers
* Enzymes > 2. Transferases > 2.7  Transferring phosphorus-containing groups > 2.7.1  Phosphotransferases with an alcohol group as acceptor > 2.7.1.233  apulose kinase

[Cross-references]
* COG: COG0554

[References]
* Carter MS et al. Functional assignment of multiple catabolic pathways for D-apiose. Nat Chem Biol 14:696-705 (2018) doi:10.1038/s41589-018-0067-7
